Reactions of a LIPID MAPS pathway map (mouse):

Glycerol-3-P => 1-acyl-PA; enzyme: Gpam
Glycerol-3-P => 2-acyl-PA; enzyme: Pnpla3
1-acyl-PA => PA(36:0); enzyme: Agpat6
2-acyl-PA => PA(36:0)
PA(36:0) => CDP-DAG; enzyme: Cds1
CDP-DAG => PI(36:0); enzyme: Cdipt
CDP-DAG => PGP
PGP => PG(36:0)
PG(36:0) + CDP-DAG => Cardiolipin; enzyme: Cls
PA(36:0) => DAG; enzyme: Ppap2a
DAG => PA(36:0); enzyme: Dgkz
DAG + CDP-Choline => PC(36:0); enzyme: Chpt1
Choline-P => CDP-Choline; enzyme: Pcyt1a
Choline => Choline-P; enzyme: Chkb
PC(36:0) => Choline + PA(36:0); enzyme: Pld1
PE-(Me)2 => PC(36:0)
PE-Me => PE-(Me)2
PE(36:0) => PE-Me; enzyme: Pemt
CDP-Etn => PE(36:0)
Etn-P => CDP-Etn; enzyme: Pcyt2
1-acyl-PE => PE(36:0); enzyme: Pla2g1b
PC(36:0) => 1-acyl-PC; enzyme: Pla2g1b
PC(36:0) => PS(36:0); enzyme: Ptdss1
PE(36:0) => PS(36:0); enzyme: Ptdss2
PS(36:0) => PE(36:0); enzyme: Pisd
Etn => Etn-P; enzyme: Etnk1
PE(36:0) => PA(36:0); enzyme: Pld1

Name of this entry: Glycerolipid/phospholipid pathway (acyl chain 36:0) (GP_C36_0_mouse_v4_lipids_2).